MNXR197682: RXN0-5125.c

Reaction: UDP + galactosyl-(glucosyl)2-(heptosyl)3-Kdo2-lipid A-bisphosphate + H(+) = UDP-alpha-D-glucose + galactosyl-glucosyl-(heptosyl)3-Kdo2-lipid A-bisphosphate
Mass and charge balanced.
Compounds:
- UDP (MNXM1102128; chebi:58223), C9H11N2O12P2, charge -3, SMILES O=C1C=CN([C@@H]2O[C@H](COP(=O)([O-])OP(=O)([O-])[O-])[C@@H](O)[C@H]2O)C(=O)N1
- galactosyl-(glucosyl)2-(heptosyl)3-Kdo2-lipid A-bisphosphate (MNXM1371605; seedM:cpd26543), C149H260N2O78P4, charge -10, SMILES CCCCCCCCCCCCCC(=O)O[C@H](CCCCCCCCCCC)CC(=O)O[C@@H]1[C@@H](NC(=O)C[C@@H](CCCCCCCCCCC)OC(=O)CCCCCCCCCCC)[C@H](OC[C@H]2O[C@H](OP(=O)([O-])[O-])[C@H](NC(=O)C[C@H](O)CCCCCCCCCCC)[C@@H](OC(=O)C[C@H](O)CCCCCCCCCCC)[C@@H]2O)O[C@H](CO[C@]2(C(=O)[O-])C[C@@H](O[C@]3(C(=O)[O-])C[C@@H](O)[C@@H](O)[C@@H]([C@H](O)CO)O3)[C@@H](O[C@H]3O[C@H]([C@@H](O)CO)[C@@H](OP(=O)([O-])[O-])[C@H](O[C@@H]4O[C@H]([C@H](O)CO[C@H]5O[C@H]([C@@H](O)CO)[C@@H](O)[C@H](O)[C@@H]5O)[C@@H](OP(=O)([O-])[O-])[C@H](O[C@H]5O[C@H](CO[C@H]6O[C@H](CO)[C@H](O)[C@H](O)[C@H]6O)[C@@H](O)[C@H](O[C@H]6O[C@H](CO)[C@@H](O)[C@H](O)[C@H]6O)[C@H]5O)[C@@H]4O)[C@@H]3O)[C@@H]([C@H](O)CO)O2)[C@H]1OP(=O)([O-])[O-]
- H(+) (MNXM1; mnx:PROTON), H, charge 1, SMILES [H+]
- UDP-alpha-D-glucose (MNXM1364019; chebi:58885), C15H22N2O17P2, charge -2, SMILES O=C1C=CN([C@@H]2O[C@H](COP(=O)([O-])OP(=O)([O-])O[C@H]3O[C@H](CO)[C@@H](O)[C@H](O)[C@H]3O)[C@@H](O)[C@H]2O)C(=O)N1
- galactosyl-glucosyl-(heptosyl)3-Kdo2-lipid A-bisphosphate (MNXM1372555; seedM:cpd26542), C143H250N2O73P4, charge -10, SMILES CCCCCCCCCCCCCC(=O)O[C@H](CCCCCCCCCCC)CC(=O)O[C@@H]1[C@@H](NC(=O)C[C@@H](CCCCCCCCCCC)OC(=O)CCCCCCCCCCC)[C@H](OC[C@H]2O[C@H](OP(=O)([O-])[O-])[C@H](NC(=O)C[C@H](O)CCCCCCCCCCC)[C@@H](OC(=O)C[C@H](O)CCCCCCCCCCC)[C@@H]2O)O[C@H](CO[C@]2(C(=O)[O-])C[C@@H](O[C@]3(C(=O)[O-])C[C@@H](O)[C@@H](O)[C@@H]([C@H](O)CO)O3)[C@@H](O[C@H]3O[C@H]([C@@H](O)CO)[C@@H](OP(=O)([O-])[O-])[C@H](O[C@@H]4O[C@H]([C@H](O)CO[C@H]5O[C@H]([C@@H](O)CO)[C@@H](O)[C@H](O)[C@@H]5O)[C@@H](OP(=O)([O-])[O-])[C@H](O[C@H]5O[C@H](CO[C@H]6O[C@H](CO)[C@H](O)[C@H](O)[C@H]6O)[C@@H](O)[C@H](O)[C@H]5O)[C@@H]4O)[C@@H]3O)[C@@H]([C@H](O)CO)O2)[C@H]1OP(=O)([O-])[O-]
EC numbers: 2.4.1.44 (lipopolysaccharide 3-alpha-galactosyltransferase); 2.4.1.73 (lipopolysaccharide glucosyltransferase II)

The same reaction in each source database:
- ModelSEED rxn26113 (RXN0-5125.c): galactosyl-glucosyl-(heptosyl)3-Kdo2-lipid A-bisphosphate + UDP-GLUCOSE = UDP + galactosyl-(glucosyl)2-(heptosyl)3-Kdo2-lipid A-bisphosphate
- ModelSEED rxn37437 (RXN0-5125.c.metaexp.CPD-12575): UDP-glucose + galactosyl-glucosyl-(heptosyl)3-Kdo2-lipid A-bisphosphate = UDP + galactosyl-(glucosyl)2-(heptosyl)3-Kdo2-lipid A-bisphosphate
